Gallaher2018 - Tumor–Immune dynamics in multiple myeloma (BioModels BIOMD0000000743)

Organism: Homo sapiens
Publication: PMID 30172689, doi:10.1016/j.jtbi.2018.08.037
Annotated as: GO:0002418, EFO:0001378

The paper describes a model on the key components for tumor–immune dynamics in multiple myeloma. Created by COPASI 4.25 (Build 207)
This model is described in the article: Methods for determining key components in a mathematical model for tumor–immune dynamics in multiple myeloma Jill Gallaher, Kamila Larripa, Marissa Renardy, Blerta Shtylla, Nessy Tania, Diana White, Karen Wood, Li Zhu, Chaitali Passey, Michael Robbins, Natalie Bezman, Suresh Shelat, Hearn Jay Choo, Helen Moore Journal of Theoretical Biology 458 (2018) 31–46
Abstract: In this work, we analyze a mathematical model we introduced previously for the dynamics of multiple myeloma and the immune system. We focus on four main aspects: (1) obtaining and justifying ranges and values for all parameters in the model; (2) determining a subset of parameters to which the model is most sensitive; (3) determining which parameters in this subset can be uniquely estimated given cer- tain types of data; and (4) exploring the model numerically. Using global sensitivity analysis techniques, we found that the model is most sensitive to certain growth, loss, and efficacy parameters. This anal- ysis provides the foundation for a future application of the model: prediction of optimal combination regimens in patients with multiple myeloma.

Compartments: compartment (size 1) NCIT:C94498

Species
- M: initial 4; NCIT:C17788. M protein, 0.5-10g/dl init.
- Tc: initial 464; NCIT:C39687; CL:0000794. CTL, 461+-416cells/ul init.
- N: initial 227; NCIT:C12536; CL:0000824. NK, 227+-141cells/ul init
- Tr: initial 42; CL:0000815; NCIT:C78829. Treg, 42+-26cells/ul

Reactions
1. M breakup: M => (nothing)
   modifiers: N (raises the rate), Tc (raises the rate), Tr (lowers the rate)
   rate = compartment * M_breakup_0(M, anm, N, bnm, acm, Tc, bcm, acnm, amm, bmm, arm, Tr, brm, dm)
   NCIT:C18104
2. M decay: M => (nothing)
   rate = compartment * M_decay_0(M, dm)
   NCIT:C18104
3. M source: (nothing) => M
   rate = compartment * M_source_0(sm)
   NCIT:C18103
4. M growth: (nothing) => M
   rate = compartment * M_growth_0(rm, M, km)
   NCIT:C18103
5. Tc growth: (nothing) => Tc
   rate = compartment * Tc_growth_0(rc, Tc, kc)
   GO:0035742
6. Tc death: Tc => (nothing)
   rate = compartment * Tc_death_0(dc, Tc)
   GO:0008219
7. Tc stimulation: (nothing) => Tc
   modifiers: N, M
   rate = compartment * Tc_stimulation_0(rc, Tc, kc, amc, N, bmc, anc, M, bnc)
   GO:0035742
8. N source: (nothing) => N
   rate = compartment * N_source_0(sn)
   GO:0002324
9. N growth: (nothing) => N
   rate = compartment * N_growth_0(rn, N, kn)
   GO:0002324
10. N stimulation: (nothing) => N
   modifier: Tc
   rate = compartment * N_stimulation_0(rn, N, kn, acn, Tc, bcn)
   GO:0002324
11. N death: N => (nothing)
   rate = compartment * N_death_0(dn, N)
   GO:0008219
12. Tr death: Tr => (nothing)
   rate = compartment * Tr_death_0(dr, Tr)
   GO:0008219
13. Tr growth: (nothing) => Tr
   rate = compartment * Tr_growth_0(rr, Tr, kr)
   GO:0002311
14. Tr stimulation: (nothing) => Tr
   modifier: M
   rate = compartment * Tr_stimulation_0(rr, Tr, kr, amr, M, bmr)
   GO:0002311

Functions
- M_source_0(sm) = sm
- M_growth_0(rm, M, km) = rm * (1 - M / km) * M
- M_decay_0(M, dm) = M * dm
- M_breakup_0(M, anm, N, bnm, acm, Tc, bcm, acnm, amm, bmm, arm, Tr, brm, dm) = M * (anm * N / (bnm + N) + acm * Tc / (bcm + Tc) + acnm * N * Tc / ((bnm + N) * (bcm + Tc))) * (1 - amm * M / (bmm + M) - arm * Tr / (brm + Tr)) * dm
- Tc_growth_0(rc, Tc, kc) = rc * (1 - Tc / kc) * Tc
- Tc_stimulation_0(rc, Tc, kc, amc, M, bmc, anc, N, bnc) = rc * (1 - Tc / kc) * (amc * M / (bmc + M) + anc * N / (bnc + N)) * Tc
- Tc_death_0(dc, Tc) = dc * Tc
- N_source_0(sn) = sn
- N_growth_0(rn, N, kn) = rn * (1 - N / kn) * N
- N_stimulation_0(rn, N, kn, acn, Tc, bcn) = rn * (1 - N / kn) * acn * Tc / (bcn + Tc) * N
- N_death_0(dn, N) = dn * N
- Tr_growth_0(rr, Tr, kr) = rr * (1 - Tr / kr) * Tr
- Tr_stimulation_0(rr, Tr, kr, amr, M, bmr) = rr * (1 - Tr / kr) * amr * M / (bmr + M) * Tr
- Tr_death_0(dr, Tr) = dr * Tr

Parameters
sm = 0.001 1/d; rm = 0.0175 1/d; km = 10 1; dm = 0.002 1/d; anm = 5 1; bnm = 150 1; acm = 5 1; bcm = 375 1; acnm = 8 1; amm = 0.5 1; bmm = 3 1; arm = 0.5 1
brm = 25 1; rc = 0.013 1/d; kc = 800 1; dc = 0.02 1/d; amc = 5 1; bmc = 3 1; anc = 1 1; bnc = 150 1; sn = 0.03 1/d; rn = 0.04 1/d; kn = 450 1; dn = 0.025 1/d
acn = 1 1; bcn = 375 1; rr = 0.0831 1/d; kr = 80 1; dr = 0.0757 1/d; amr = 2 1; bmr = 3 1